xanthine and xanthosine salvage

Source: MetaCyc pathway diagram

Identifier: SALVPURINE2-PWY

Processes:
1. xanthosine + phosphate <=> α-D-ribose-1-phosphate + xanthine
   catalysed by: PpnP; purine nucleoside phosphorylase; PNP; XapA
2. xanthine + PRPP => XMP + diphosphate
